5-undecyl-1,2-dihydropyrrol-3-one (cpd46962) in ModelSEED biochemistry

formula C15H27NO, charge 0, mass 237.384; SMILES CCCCCCCCCCCc1cc(O)c[nH]1; InChIKey WAYNTJCTQIMJHD-UHFFFAOYSA-N

Synonyms: 4-keto-2-undecyl-4,5-dihydropyrrole

MetaCyc CPD1A0-6187

Formed in:
- Glycine + 3-oxotetradecanoyl-acp <=> H2O + CO2 + 5-undecyl-1,2-dihydropyrrol-3-one + a RedL polyketide synthase (rxn57488)
- H2O + NAD-P-OR-NOP + 2-undecylpyrrole <=> H+ + NADH-P-OR-NOP + 5-undecyl-1,2-dihydropyrrol-3-one (rxn60353)